Regulator: EEF1B complex
Type: complex
Organism: Homo sapiens
Identifier: SIGNOR-C460
Members: EEF1B2, EEF1G, EEF1D

Targets:
- EEF1B complex (complex) up-regulates the activity of EEF1A1 as a guanine nucleotide exchange factor. PMID 23699257
- EEF1B complex (complex) up-regulates the activity of EEF1A1P5 as a guanine nucleotide exchange factor. PMID 23699257
- EEF1B complex (complex) up-regulates the activity of EEF1A2 as a guanine nucleotide exchange factor. PMID 23699257